DYRK1B (Homo sapiens): relations recorded in PhosphoSitePlus

DYRK1B controls phosphorylation of CCND1 [PMID 10766840, 16504004, 17046823]; CDKN1A [PMID 15851482, 16055744, 24719451]; EHMT2 [PMID 21712546, 23186163, 23749302, 24719451, 25159151, 25850435 and 3 more]; H3-3A [PMID 10644696, 20860994, 23186163, 24719451, 25814448]; H3-3B [PMID 10644696, 20860994, 23186163, 24719451, 25814448]; HNF1A [PMID 11980910, 24275569, 24821553]; ID2 [PMID 26735018, 26756672, 35440621]; LIN52 [PMID 18452278, 19276368, 20058876, 20068231, 21498570, 21983960 and 14 more]; NKX3-1 [PMID 18757402, 23129228, 25777618, 31213464]; SF3B1 [PMID 16512921, 19276368, 19690332, 19796173, 20363803, 20686112 and 14 more].
DYRK1B has its phosphorylation controlled by MAPK1 [PMID 24719451, 26346493, 27251275].